# TLCD5
Organism: Homo sapiens
Identifier: Q6ZRR5
Protein name: TLC domain-containing protein 5

Regulation collected from pathway and interaction resources:
- AR (Androgen receptor) regulates transcription of TLCD5 [HTRIdb; PMID 20610535]
- FOXP3 (Forkhead box protein P3) regulates transcription of TLCD5 [HTRIdb; PMID 20554955]

Intercellular roles and location: transmembrane